XPA (xeroderma pigmentosum, complementation group A)
Signalling relations curated in SPIKE. Organism: Homo sapiens.

- Member of: XPA-RPA (complex)
- Upstream: ATR activates (+) XPA by phosphorylation [Cimprich 2008, PMID 18594563] [Shell 2009, PMID 19586908]
- Upstream: CLOCK/ARNTL activates (+) XPA by transcription regulation [Kang 2009, PMID 19164551]
- Upstream: ATM regulates (effect not stated) XPA by phosphorylation [Matsuoka 2007, PMID 17525332]
- Upstream: PPM1D inhibits (-) XPA by dephosphorylation. In Vitro [Nguyen 2010, PMID 20451471]
- Upstream: ERCC8 activates (+) XPA by physical interaction [Selby 1997, PMID 8999876]
- Upstream: HERC2 inhibits (-) XPA by ubiquitination [Kang 2010, PMID 20304803]
- Downstream: XPA activates (+) ERCC1 by physical interaction [Tsodikov 2007, PMID 17948053]
- Downstream: XPA activates (+) ERCC1-XPF(ERCC4) by physical interaction, acting on ERCC1 [Tsodikov 2007, PMID 17948053]
- Downstream: XPA activates (+) CEP164 by physical interaction [Pan 2009, PMID 19197159]
- Interacts with: XAB2 (Y2H) [PMID 10944529]; GPN1 (Y2H) [PMID 11058119]; RASSF1 (Y2H) [PMID 10888881, 17145710]; CLSPN (IP) [PMID 17196446]; PRC1 (Y2H) [PMID 11058119]; ERCC1 (Y2H) [PMID 8197174]; CEP164 (IP) [PMID 19197159]; RPA2 (IP) [PMID 11081631]; RPA1 (IP) [PMID 7565690]; RAD23B (IP) [PMID 16713569]; ATR (IP) [PMID 19586908]